2,3,4-tribromo-1H-pyrrole (cpd35473) in ModelSEED biochemistry

formula C4H2Br3N, charge 0, mass 303.778; SMILES Brc1c[nH]c(Br)c1Br; InChIKey KYSLACCYHUAOAK-UHFFFAOYSA-N

MetaCyc CPD-20566

Formed in:
- H+ + tribromopyrrole-2-carboxylate => CO2 + 2,3,4-tribromo-1H-pyrrole (rxn44041)
Consumed in:
- O2 + 2 H+ + 2,4-Dibromophenol + 2 Reduced-ferredoxins + 2,3,4-tribromo-1H-pyrrole <=> 2 H2O + 2 Oxidized-ferredoxins + pentabromopseudilin (rxn41934)
- O2 + 2 H+ + 2 Reduced-ferredoxins + 2 2,3,4-tribromo-1H-pyrrole <=> 2 H2O + 2 Oxidized-ferredoxins + hexabromo-2,2'-bipyrrole (rxn44221)